CACNB4 (Homo sapiens): relations recorded in HumanCyc
The pairs below are inferred automatically from reactions and complexes. Any citations are for those, not for the pair itself.

CACNB4 catalyses a step that follows the step catalysed by SLC24A1 [PMID 1309948, 2457808, 2844759, 5961668, 6218823, 8107964 and 56 more]; SLC8A3 [PMID 1309948, 1374913, 2457808, 2844759, 5961668, 6218823 and 54 more].
CACNB4 catalyses a step that precedes the step catalysed by SLC24A1 [PMID 1309948, 2457808, 2844759, 5961668, 6218823, 8107964 and 56 more]; SLC8A3 [PMID 1309948, 1374913, 2457808, 2844759, 5961668, 6218823 and 54 more].
CACNB4 controls transport of the chemical calcium(2+) [PMID 1309948, 2457808, 2844759, 5961668, 6218823, 8107964 and 49 more].